TRIP11: innate immunity interactions
Curated in InnateDB. Organism: Homo sapiens.

Complex of 10 interactors (physical association). anti tag coimmunoprecipitation, epithelial cell, embryonic kidney cell line, PMID 22792062